MNXR157089: Exchange reaction for sulphate-conjugate-3-methoxy-acetaminophen in hepatic vein

Reaction: Sulphate-conjugate-3-methoxy-acetaminophen (MNXM744876) [side 1] = Sulphate-conjugate-3-methoxy-acetaminophen (MNXM744876) [side 2]
Mass and charge balanced. Transport between compartments.

The same reaction in each source database:
- BiGG EX_s3meacmp_e (Exchange reaction for sulphate-conjugate-3-methoxy-acetaminophen in hepatic vein): Sulphate-conjugate-3-methoxy-acetaminophen [model boundary] = Sulphate-conjugate-3-methoxy-acetaminophen [extracellular]
